RHEA:19961: nucleoside phosphotransferase

Enzyme classification: EC 2.7.1.77, nucleoside phosphotransferase
Equation: a 2'-deoxyribonucleoside + a ribonucleoside 5'-phosphate = a ribonucleoside + a 2'-deoxyribonucleoside 5'-phosphate
Left side:
- a 2'-deoxyribonucleoside [2'-deoxyribonucleoside]: CHEBI:18274; formula C5H9O3R, charge 0; SMILES *[C@H]1C[C@H](O)[C@@H](CO)O1
- a ribonucleoside 5'-phosphate [nucleoside 5'-monophosphate(2−)]: CHEBI:58043; formula C5H8O7PR, charge -2; SMILES [1*][C@@H]1O[C@H](COP(=O)([O-])[O-])[C@@H](O)[C@H]1O
Right side:
- a ribonucleoside [ribonucleoside]: CHEBI:18254; formula C5H9O4R, charge 0; SMILES *[C@@H]1O[C@H](CO)[C@@H](O)[C@H]1O
- a 2'-deoxyribonucleoside 5'-phosphate [2'-deoxynucleoside 5'-monophosphate(2−)]: CHEBI:65317; formula C5H8O6PR, charge -2; SMILES *[C@H]1C[C@H](O)[C@@H](COP(=O)([O-])[O-])O1
Reaction SMILES (left to right): *[C@H]1C[C@H](O)[C@@H](CO)O1.[1*][C@@H]1O[C@H](COP(=O)([O-])[O-])[C@@H](O)[C@H]1O>>*[C@@H]1O[C@H](CO)[C@@H](O)[C@H]1O.*[C@H]1C[C@H](O)[C@@H](COP(=O)([O-])[O-])O1
Status: approved, chemically balanced.
Gene Ontology function: GO:0050146 nucleoside phosphotransferase activity
Cross-references: MetaCyc NUCLEOSIDE-PHOSPHOTRANSFERASE-RXN; KEGG R07341
General form of 2 reaction(s):
- dIMP + inosine = 2'-deoxyinosine + IMP (RHEA:69572)
- dGMP + inosine = 2'-deoxyguanosine + IMP (RHEA:69580)

Enzymes curated in Swiss-Prot (9 proteins, 9 organisms):
- Bos taurus (Bovine): NT5C2, Cytosolic purine 5'-nucleotidase (O46411; experimental; PMID:8031149, PMID:9371705)
- Homo sapiens (Human): NT5C2, Cytosolic purine 5'-nucleotidase (P49902; experimental; PMID:1659319, PMID:9371705)
- Dictyostelium discoideum (Social amoeba): nt5c2, Cytosolic purine 5'-nucleotidase (Q54XC1; by similarity)
- Gallus gallus (Chicken): NT5C2, Cytosolic purine 5'-nucleotidase (Q5ZIZ4; by similarity)
- Mus musculus (Mouse): Nt5c2, Cytosolic purine 5'-nucleotidase (Q3V1L4; by similarity)
- Pongo abelii (Sumatran orangutan) (Pongo pygmaeus abelii): NT5C2, Cytosolic purine 5'-nucleotidase (Q5RA22; by similarity)
- Rattus norvegicus (Rat): Nt5c2, Cytosolic purine 5'-nucleotidase (D3ZMY7; by similarity)
- Xenopus laevis (African clawed frog): nt5c2, Cytosolic purine 5'-nucleotidase (Q6DKB0; by similarity)
- Xenopus tropicalis (Western clawed frog) (Silurana tropicalis): nt5c2, Cytosolic purine 5'-nucleotidase (Q5EBF1; by similarity)

Literature: PMID:6279651, PMID:6061424
